CK1
Organism: Homo sapiens
Source: kinase.com, family

Members (7):
- CSNK1A1, CSNK1A1L, CSNK1D, CSNK1E, CSNK1G1, CSNK1G2, CSNK1G3